Reaction: (11Z,14Z)-Icosadienoyl-CoA + H2O <=> CoA + Icosadienoic acid
KEGG reaction R08190

## Equation
(11Z,14Z)-Icosadienoyl-CoA + H2O <=> CoA + Icosadienoic acid

## Compounds
  H2O (C00001, H2O)
  CoA (C00010, C21H36N7O16P3S)
  (11Z,14Z)-Icosadienoyl-CoA (C16180, C41H70N7O17P3S)
  Icosadienoic acid (C16525, C20H36O2)

## Substrate-product pairs
  CoA / (11Z,14Z)-Icosadienoyl-CoA (RC00004)
  (11Z,14Z)-Icosadienoyl-CoA / Icosadienoic acid (RC00014)

## Pathways
  Biosynthesis of unsaturated fatty acids (map01040)

## Enzymes
  (EC 3.1.2.-)
